MYC-Miz1 (MYC-ZBTB17)
Signalling relations curated in SPIKE. Organism: Homo sapiens.

- Complex with members: ZBTB17, MYC
- Downstream: MYC-Miz1 inhibits (-) CDKN1A by transcription regulation [Vousden 2002, PMID 12450789] [Erol 2011, PMID 21144894]